# Dsc2
Organism: Mus musculus
Protein name: Desmocollin-2

Ligands in cell-cell communication lists:
- Dsg1a (Desmoglein-1-alpha): listed by ConnectomeDB2025, NicheNet v1; inferred from the human pair; predicted; PMID 27298358
- Dsg2 (Desmoglein-2): listed by ConnectomeDB2025, NicheNet v1; inferred from the human pair; predicted; PMID 27298358
- Dsc2 (Desmocollin-2): listed by ConnectomeDB2025; inferred from the human pair; PMID 21098030
- Dsg3 (Desmoglein-3): listed by ConnectomeDB2025; inferred from the human pair; PMID 27298358
- Jag2 (Protein jagged-2): listed by NicheNet v1; predicted
- Pcdh7: listed by NicheNet v1; predicted